A KEGG ortholog group

Reactions catalysed
  tRNA(Asp) + L-Aspartate + ATP <=> L-Aspartyl-tRNA(Asp) + Diphosphate + AMP (R05577)

Pathways
  Aminoacyl-tRNA biosynthesis (map00970)

Diseases
  Leukoencephalopathy with brain stem and spinal cord involvement and lactate elevation (H00871)

Functional classification
  KEGG Orthology (KO) > Brite Hierarchies > Protein families: metabolism > Amino acid related enzymes
  KEGG Orthology (KO) > Brite Hierarchies > Protein families: genetic information processing > Transfer RNA biogenesis
  KEGG Orthology (KO) > Brite Hierarchies > Protein families: genetic information processing > Mitochondrial biogenesis
  Enzymes > 6. Ligases > 6.1  Forming carbon-oxygen bonds > 6.1.1  Ligases forming aminoacyl-tRNA and related compounds > 6.1.1.12  aspartate---tRNA ligase
  Amino acid related enzymes > Aminoacyl-tRNA synthetase > Class II (A)
  Transfer RNA biogenesis > Eukaryotic type > Aminoacyl-tRNA synthetases (AARSs) > Multi-aminoacyl-tRNA synthetase complex (MSC)
  Transfer RNA biogenesis > Prokaryotic type > Aminoacyl-tRNA synthetases (AARSs) > Other AARSs
  Mitochondrial biogenesis > Mitochondrial DNA transcription, translation, and replication factors > Mitochondrial transcription and translation factors > Other mitochondrial DNA transcription and translation factors
  Aminoacyl-tRNA synthetases [br01613.html] > Aminoacyl-tRNA synthetases in prokaryotes and eukaryotes

This ortholog is aspartyl-tRNA synthetase.
KEGG ortholog K01876
Symbol: DARS2, aspS
EC: 6.1.1.12

Genes in model organisms
  Homo sapiens (human): DARS1, DARS2
  Mus musculus (house mouse): Dars2
  Drosophila melanogaster (fruit fly): AspRS-m
  Caenorhabditis elegans (nematode): dars-2
  Saccharomyces cerevisiae (budding yeast): MSD1
  Arabidopsis thaliana (thale cress): AT4G33760
  Escherichia coli K-12 MG1655: aspS
  Bacillus subtilis subsp. subtilis 168: aspS
  Rattus norvegicus (rat): Dars2
  Danio rerio (zebrafish): dars2
  Schizosaccharomyces pombe (fission yeast): dar2
  Oryza sativa japonica (Japanese rice): 4324505
  Mycobacterium tuberculosis H37Rv: aspS
  Pseudomonas aeruginosa PAO1: aspS
  Synechocystis sp. PCC 6803: aspS

Cross-references
  COG: COG0173
  GO: 0004815

References
  Park SG et al. Aminoacyl tRNA synthetases and their connections to disease. Proc Natl Acad Sci U S A 105:11043-9 (2008) doi:10.1073/pnas.0802862105
